Drug: Cefluprenam (JAN/INN)
KEGG drug D01054
Also called: E 1077

Properties
* Formula: C20H25FN8O6S2
* Exact mass: 556.1323
* Mol weight: 556.60

Efficacy
* Antibacterial, Cell wall biosynthesis inhibitor

Targets
* penicillin binding protein

Pathways of the targets
* Peptidoglycan biosynthesis (ko00550)

Class
* Antibacterial
* DG01710  beta-Lactam antibiotic
* DG01714  Cephalosporin skeleton group
* DG01488  Cephem
* DG01804  Oxyimino beta-lactam

Classification
* Drug groups > Antibacterial > DG01710  beta-Lactam antibiotic > DG01714  Cephalosporin skeleton group > DG01488  Cephem
* Drug groups > Antibacterial > DG01804  Oxyimino beta-lactam
* Antimicrobials > Antibacterials > Cell wall biosynthesis inhibitor, beta-lactam > Other cephalosporin
* Antimicrobials abbreviations > Antibacterials > Cell wall biosynthesis inhibitor, beta-lactam > Other cephalosporin

Comment
* Semisynthetic cephalosporin: broad spectrum cephalosporin

Cross-references
* CAS: 116853-25-9
* PubChem: 7848117
* ChEBI: 3488
* LigandBox: D01054
* NIKKAJI: J596.929H
